Target family: Wnk family
Class: enzyme

Members:
- WNK lysine deficient protein kinase 1: WNK1 (WNK lysine deficient protein kinase 1)
- WNK lysine deficient protein kinase 2: WNK2 (WNK lysine deficient protein kinase 2)
- WNK lysine deficient protein kinase 3: WNK3 (WNK lysine deficient protein kinase 3)
- WNK lysine deficient protein kinase 4: WNK4 (WNK lysine deficient protein kinase 4)